TTR: innate immunity interactions
Curated in InnateDB. Organism: Homo sapiens.

HSF1 physically associates with TTR promoter (physical association; TTR DNA). chromatin immunoprecipitation assay, epithelial cell, neuroblastoma cell line, PMID 24849358